MAL transport in Acinetobacter baumannii AYE
Subsystem of Curated model of A. baumannii AYE (BioModels MODEL2406250007), a genome-scale metabolic model of Acinetobacter baumannii AYE. It holds 2 reactions and 2 genes.

- 2 H+ [extracellular space] + L-Malate [extracellular space] -> 2 H+ [cytosol] + L-Malate [cytosol]. Malate transport via proton symport (2 H), encoded by ABAYE_RS07220 or ABAYE_RS06450.
- L-Malate [cytosol] + Succinate [extracellular space] <-> L-Malate [extracellular space] + Succinate [cytosol]. SUCMALt, no gene assigned.